gamma-Glutamyl-3-aminopropiononitrile (cpd03646) in ModelSEED biochemistry

formula C8H13N3O3, charge 0, mass 199.0; SMILES N#CCCNC(=O)CC[C@H]([NH3+])C(=O)[O-]; InChIKey VQPVVWAFTIFKDD-LURJTMIESA-N

Synonyms: gamma-Glutamyl-beta-aminopropiononitrile

KEGG C06114

Formed in:
- L-Glutamate + H+ + L-3-Cyanoalanine <=> H2O + CO2 + gamma-Glutamyl-3-aminopropiononitrile (rxn02792, EC 2.3.2.2)
- L-Glutamate + 3-Aminopropiononitrile <=> H2O + gamma-Glutamyl-3-aminopropiononitrile (rxn14123, EC 2.3.2.2)
- H+ + L-3-Cyanoalanine + DL-Glutamate <=> H2O + CO2 + gamma-Glutamyl-3-aminopropiononitrile (rxn31443)